(+)-DCA-CC (cpd33870) in ModelSEED biochemistry

formula C20H16O8, charge -2, mass 384.342; SMILES COc1cc([C@H]2Oc3c(OC)cc(/C=C/C(=O)[O-])cc3[C@@H]2C(=O)[O-])ccc1O; InChIKey JTHPLBUVRLOJBB-KCILRPRFSA-L

Synonyms: (+)-dehydrodiconiferyl acid carboxylate; (+)-dehydrodiconiferyl acid carboxylate(2-); (2S,3S)-5-[(1E)-2-carboxyeth-1-en-1-yl]-2-(4-hydroxy-3-methoxyphenyl)-7-methoxy-2,3-dihydro-1-benzofuran-3-carboxylate; (2S,3S)-5-[(E)-2-carboxylatoethenyl]-2-(4-hydroxy-3-methoxyphenyl)-7-methoxy-2,3-dihydro-1-benzofuran-3-carboxylate

MetaCyc CPD-18965; ChEBI 131935

Formed in:
- H2O + 2 ETR-Quinones + (+)-DCA-C <=> H+ + 2 ETR-Quinols + (+)-DCA-CC (rxn44706, EC 1.1.5.i)
- ETR-Quinones + (+)-dehydrodiconiferyl acid gem-diol <=> H+ + ETR-Quinols + (+)-DCA-CC (rxn46629)
- H2O + 2 a_quinone + (+)-DCA-C <=> H+ + (+)-DCA-CC + 2 a quinol (rxn52849)
- H2O + a_quinone + (+)-DCA-CL <=> H+ + (+)-DCA-CC + a quinol (rxn52851)